Reaction: H2O + Glycine + O2 <-> NH3 + Glyoxylate + H2O2 (SABIO-RK)

Bacillus subtilis: glycine oxidase (EC 1.4.3.19).
  - H2O + Glycine + O2 => H2O2 + Glyoxylate + NH3; rate law Sequential Bi Bi; recombinant; pH 8.5, 25 °C; unknown 1.38e-13 ± 5e-16 M^2 s, concentration(unknown compound) 8e-06 M, kcat 4.03 ± 1.08 s^-1, Km(O2) 0.00038 M, unknown(O2) 9.6e-05 ± 1.4e-05 M s, unknown(Glycine) 0.00096 ± 9e-05 M s, concentration(O2) 0.000253 M, Km(Glycine) 0.0038 M, concentration(Glycine) 0.0007 to 0.0025 M
Bacillus subtilis: glycine oxidase (EC 1.4.3.19), thiO (O31616). Source: Glycine oxidase from Bacillus subtilis: role of histidine 244 and methionine 261 (PMID 17573175).
  - O2 + Glycine + H2O => H2O2 + NH3 + Glyoxylate; rate law Ternary Complex Mechanism; recombinant; pH 8.5, 25 °C; concentration(unknown compound) 1e-05 M, concentration(O2) 0.000253 M, concentration(Glycine) 0 to 0.3 M, kcat 0.6 ± 0.03 s^-1, Km(Glycine) 0.0007 ± 0.0001 M, kcat/Km(Glycine) 860 M^-1 s^-1
  - H2O + O2 + Glycine => H2O2 + NH3 + Glyoxylate
  - Glycine + H2O + O2 => NH3 + Glyoxylate + H2O2
  - O2 + Glycine + H2O => H2O2 + NH3 + Glyoxylate
  - H2O + Glycine + O2 => NH3 + H2O2 + Glyoxylate
  - H2O + O2 + Glycine => H2O2 + Glyoxylate + NH3
  - H2O + O2 + Glycine => Glyoxylate + H2O2 + NH3
Ophiophagus hannah: L-amino-acid oxidase (EC 1.4.3.2).
  - H2O + O2 + Glycine => H2O2 + Glyoxylate + NH3; rate law Michaelis-Menten; pH 8.5, 25 °C; Km(Glycine) 0.031 M, kcat 0.012 s^-1, concentration(unknown compound) 0.005 mg/ml, kcat/Km(Glycine) 0.38 M^-1 s^-1